Particulate Matter (part 16 of 42)
Mus musculus, Comparative Toxicogenomics Database, MeSH D052638

- [Particulate Matter results in increased abundance of Nitrates] which results in increased expression of IGKV6-15 mRNA (PMID 35964746)
- [Particulate Matter results in increased abundance of Nitrates] which results in increased expression of IGKV6-17 mRNA (PMID 35964746)
- [Particulate Matter results in increased abundance of Nitrates] which results in increased expression of IGKV6-20 mRNA (PMID 35964746)
- [Particulate Matter results in increased abundance of Nitrates] which results in increased expression of IGKV6-23 mRNA (PMID 35964746)
- [Air Pollutants results in increased abundance of Particulate Matter] which results in increased expression of IGKV6-25 mRNA (PMID 29883952)
- [Particulate Matter results in increased abundance of Nitrates] which results in increased expression of IGKV6-25 mRNA (PMID 35964746)
- [Particulate Matter results in increased abundance of Nitrates] which results in increased expression of IGKV6-32 mRNA (PMID 35964746)
- [Particulate Matter results in increased abundance of Nitrates] which results in increased expression of IGKV8-16 mRNA (PMID 35964746)
- [Particulate Matter results in increased abundance of Nitrates] which results in increased expression of IGKV8-21 mRNA (PMID 35964746)
- [Particulate Matter results in increased abundance of Nitrates] which results in increased expression of IGKV8-24 mRNA (PMID 35964746)
- [Particulate Matter results in increased abundance of Nitrates] which results in increased expression of IGKV8-27 mRNA (PMID 35964746)
- [Particulate Matter results in increased abundance of Nitrates] which results in increased expression of IGKV8-28 mRNA (PMID 35964746)
- [Air Pollutants results in increased abundance of Particulate Matter] which results in increased expression of IGKV8-30 mRNA (PMID 29883952)
- [Particulate Matter results in increased abundance of Nitrates] which results in increased expression of IGKV8-30 mRNA (PMID 35964746)
- [Particulate Matter results in increased abundance of Nitrates] which results in increased expression of IGKV9-120 mRNA (PMID 35964746)
- [Particulate Matter results in increased abundance of Nitrates] which results in increased expression of IGKV9-129 mRNA (PMID 35964746)
- [Particulate Matter results in increased abundance of Nitrates] which results in increased expression of IGLC1 mRNA (PMID 35964746)
- [Particulate Matter results in increased abundance of Nitrates] which results in increased expression of IGLC2 mRNA (PMID 35964746)
- [Particulate Matter results in increased abundance of Nitrates] which results in increased expression of IGLC3 mRNA (PMID 35964746)
- [Particulate Matter results in increased abundance of Nitrates] which results in increased expression of IGLJ1 mRNA (PMID 35964746)
- [Particulate Matter results in increased abundance of Nitrates] which results in increased expression of IGLJ3 mRNA (PMID 35964746)
- [Air Pollutants results in increased abundance of Particulate Matter] which results in increased expression of IGLON5 mRNA (PMID 32579111)
- [Particulate Matter results in increased abundance of Nitrates] which results in increased expression of IGLV1 mRNA (PMID 35964746)
- [Particulate Matter results in increased abundance of Nitrates] which results in increased expression of IGLV2 mRNA (PMID 35964746)
- [Particulate Matter results in increased abundance of Nitrates] which results in increased expression of IGLV3 mRNA (PMID 35964746)
- [Vehicle Emissions results in increased abundance of Particulate Matter] which results in increased expression of IGSF1 mRNA (PMID 34429070)
- [Air Pollutants results in increased abundance of Particulate Matter] which results in increased expression of IGSF21 mRNA (PMID 32579111)
- [Soot results in increased abundance of Particulate Matter] which results in increased expression of IGSF3 mRNA (PMID 37981204)
- [Air Pollutants results in increased abundance of Particulate Matter] which results in increased expression of IGSF8 mRNA (PMID 32579111)
- [Air Pollutants results in increased abundance of Particulate Matter] which results in increased expression of IGSF9B mRNA (PMID 32579111)
- [Air Pollutants results in increased abundance of Particulate Matter] which results in increased expression of IGTP mRNA (PMID 36008994)
- [Particulate Matter results in increased abundance of Nitrates] which results in increased expression of IGTP mRNA (PMID 35964746)
- [Air Pollutants results in increased abundance of Particulate Matter] which results in increased expression of IIGP1 mRNA (PMID 36008994)
- [Air Pollutants results in increased abundance of Particulate Matter] which results in increased expression of IIGP1C mRNA (PMID 36008994)
- [Particulate Matter results in increased abundance of Nitrates] which results in increased expression of IK mRNA (PMID 35964746)
- [Air Pollutants results in increased abundance of Particulate Matter] which results in decreased expression of IKBKB mRNA (PMID 29883952)
- [Air Pollutants results in increased abundance of Particulate Matter] which results in increased expression of IKBKB mRNA (PMID 25358444)
- IKBKB protein affects the reaction [Particulate Matter promotes the reaction [Glucose results in increased secretion of INS1 protein]] (PMID 31095431)
- IKBKB protein affects the reaction [Particulate Matter results in increased expression of IL1B mRNA] (PMID 31095431)
- IKBKB protein affects the reaction [Particulate Matter results in increased expression of IL1B protein] (PMID 29410383, 31095431)
- IKBKB protein affects the reaction [Particulate Matter results in increased expression of IL6 mRNA] (PMID 29410383, 31095431)
- IKBKB protein affects the reaction [Particulate Matter results in increased expression of IL6 protein] (PMID 29410383)
- IKBKB protein affects the reaction [Particulate Matter results in increased expression of TNF mRNA] (PMID 29410383)
- IKBKB protein affects the reaction [Particulate Matter results in increased phosphorylation of IKBKB protein] (PMID 31095431)
- IKBKB protein affects the reaction [Particulate Matter results in increased phosphorylation of IRS1 protein] (PMID 31095431)
- IKBKB protein affects the reaction [Particulate Matter results in increased phosphorylation of MAPK8 protein] (PMID 31095431)
- IKBKB protein affects the reaction [Particulate Matter results in increased secretion of IL6 protein] (PMID 31095431)
- IKBKB protein affects the reaction [Particulate Matter results in increased secretion of TNF protein] (PMID 31095431)
- IKBKB protein results in increased susceptibility to Particulate Matter (PMID 31095431)
- N-(3,5-bis(trifluoromethyl)phenyl)-5-chloro-2-hydroxybenzamide inhibits the reaction [[Air Pollutants results in increased abundance of Particulate Matter] which results in increased expression of IKBKB mRNA] (PMID 25358444)
- [Air Pollutants results in increased abundance of Particulate Matter] which results in increased expression of IKBKE mRNA (PMID 20932730, 36008994)
- [Vehicle Emissions results in increased abundance of Particulate Matter] which results in decreased expression of IKBKE mRNA (PMID 31568751)
- [Vehicle Emissions results in increased abundance of Particulate Matter] which results in increased expression of IKBKG mRNA (PMID 31568751)
- [Particulate Matter results in increased abundance of Nitrates] which results in increased expression of IKZF3 mRNA (PMID 35964746)
- [Air Pollutants results in increased abundance of Particulate Matter] which results in decreased expression of IL10 mRNA (PMID 29883952, 32780721)
- astaxanthine inhibits the reaction [[Vehicle Emissions results in increased abundance of Particulate Matter] which results in decreased expression of IL10 mRNA] (PMID 33008094)
- [Particulate Matter co-treated with Dietary Fats] results in decreased secretion of IL10 protein (PMID 31513887)
- Particulate Matter inhibits the reaction [Lipopolysaccharides results in increased expression of IL10 protein] (PMID 15004186)
- Particulate Matter promotes the reaction [ovalbumin-alum results in increased expression of IL10 mRNA] (PMID 29540228)
- Particulate Matter promotes the reaction [ovalbumin-alum results in increased expression of IL10 protein] (PMID 29540228)
- [Vehicle Emissions results in increased abundance of Particulate Matter] which results in decreased expression of IL10 mRNA (PMID 33008094)
- [Air Pollutants results in increased abundance of Particulate Matter] which results in decreased expression of IL10RA mRNA (PMID 36008994)
- [Particulate Matter results in increased abundance of Nitrates] which results in increased expression of IL10RB mRNA (PMID 35964746)
- [Air Pollutants results in increased abundance of Particulate Matter] which results in decreased expression of IL12A mRNA (PMID 32636363)
- Particulate Matter inhibits the reaction [Lipopolysaccharides results in increased expression of [IL12A protein binds to IL12B protein]] (PMID 19805405)
- [Air Pollutants results in increased abundance of Particulate Matter] which results in decreased expression of IL13 mRNA (PMID 29621558, 29883952)
- [asarum oil results in increased abundance of Oils, Volatile] inhibits the reaction [[Ovalbumin co-treated with Particulate Matter] results in increased expression of IL13 mRNA] (PMID 35335934)
- Dexamethasone inhibits the reaction [[Ovalbumin co-treated with Particulate Matter] results in increased expression of IL13 mRNA] (PMID 35335934)
- Diethylhexyl Phthalate promotes the reaction [Particulate Matter results in increased secretion of IL13 protein] (PMID 36549504)
- [NFE2L2 gene mutant form affects the susceptibility to Particulate Matter] which results in increased expression of IL13 protein (PMID 18614404)
- [Ovalbumin co-treated with Particulate Matter] results in increased expression of IL13 mRNA (PMID 35335934)
- [Particulate Matter co-treated with Antigens, Dermatophagoides] results in increased secretion of IL13 protein (PMID 27315767)
- [Particulate Matter co-treated with Ovalbumin] results in increased expression of IL13 protein (PMID 28415675)
- Particulate Matter promotes the reaction [Antigens, Dermatophagoides results in increased expression of IL13 protein] (PMID 24060272)
- Particulate Matter promotes the reaction [ovalbumin-alum results in increased expression of IL13 mRNA] (PMID 29540228)
- Particulate Matter promotes the reaction [Ovalbumin results in increased expression of IL13 protein] (PMID 32725971)
- [Particulate Matter results in increased susceptibility to ovalbumin-alum] which results in increased expression of IL13 protein (PMID 29540228)
- [Polycyclic Aromatic Hydrocarbons co-treated with Particulate Matter] results in increased expression of IL13 protein (PMID 19654922)
- RAG2 protein affects the reaction [[Particulate Matter co-treated with Antigens, Dermatophagoides] results in increased expression of IL13 protein] (PMID 27315767)
- [TBX21 gene mutant form results in increased susceptibility to Particulate Matter] which results in increased expression of IL13 protein (PMID 24499286)
- [Vehicle Emissions results in increased abundance of Particulate Matter] which results in increased expression of IL13 protein (PMID 25848680)
- [[Vehicle Emissions results in increased abundance of Particulate Matter] which results in increased susceptibility to OVAL protein] which results in increased expression of IL13 mRNA (PMID 24365139)
- [[Vehicle Emissions results in increased abundance of Particulate Matter] which results in increased susceptibility to OVAL protein] which results in increased secretion of IL13 protein (PMID 24365139, 28495853)
- [Air Pollutants results in increased abundance of Particulate Matter] which results in increased expression of IL13RA1 mRNA (PMID 30682754)
- [Air Pollutants results in increased abundance of Particulate Matter] which results in decreased expression of IL15RA mRNA (PMID 32780721)
- [Particulate Matter results in increased abundance of Nitrates] which results in increased expression of IL16 mRNA (PMID 35964746)
- [Air Pollutants results in increased abundance of Particulate Matter] which results in increased expression of IL17A protein (PMID 29621558)
- [Antigens, Dermatophagoides co-treated with Particulate Matter] results in increased expression of IL17A protein (PMID 24060272)
- [[Coal results in increased abundance of Particulate Matter] which co-treated with OVA protein] results in increased expression of and results in increased secretion of IL17A protein (PMID 30713661)
- IL23A gene mutant form inhibits the reaction [Particulate Matter results in increased expression of IL17A protein] (PMID 29724254)
- [Particulate Matter co-treated with Lipopolysaccharides] results in increased expression of IL17A mRNA (PMID 29689377)
- [Particulate Matter co-treated with Ovalbumin] results in increased expression of IL17A protein (PMID 28415675)
- Particulate Matter promotes the reaction [Antigens, Dermatophagoides results in increased expression of and results in increased secretion of IL17A mRNA] (PMID 29846732)
- Particulate Matter promotes the reaction [Antigens, Dermatophagoides results in increased expression of IL17A protein] (PMID 29846732)
- Rosiglitazone inhibits the reaction [Particulate Matter results in increased expression of IL17A protein] (PMID 35670047)
- [[Vehicle Emissions results in increased abundance of Particulate Matter] which results in increased susceptibility to OVAL protein] which results in increased expression of IL17A mRNA (PMID 24365139)
- [[Vehicle Emissions results in increased abundance of Particulate Matter] which results in increased susceptibility to OVAL protein] which results in increased secretion of IL17A protein (PMID 24365139)
- [Air Pollutants results in increased abundance of Particulate Matter] which results in decreased expression of IL17F mRNA (PMID 29883952)
- [Antigens, Dermatophagoides co-treated with Particulate Matter] results in increased expression of IL17F protein (PMID 24060272)
- Particulate Matter promotes the reaction [Antigens, Dermatophagoides results in increased expression of and results in increased secretion of IL17F mRNA] (PMID 29846732)
- Particulate Matter promotes the reaction [Antigens, Dermatophagoides results in increased expression of IL17F protein] (PMID 29846732)
- [Air Pollutants results in increased abundance of Particulate Matter] which results in decreased expression of IL17RA mRNA (PMID 29883952)
- [Air Pollutants results in increased abundance of Particulate Matter] which results in increased expression of IL18 mRNA (PMID 32846909, 34029838, 38698414)
- [Air Pollutants results in increased abundance of Particulate Matter] which results in increased expression of IL18 protein (PMID 34029838)
- benzyloxycarbonyltyrosyl-valyl-alanyl-aspartic acid fluoromethyl ketone inhibits the reaction [[Air Pollutants results in increased abundance of Particulate Matter] which results in increased expression of IL18 mRNA] (PMID 34029838)
- benzyloxycarbonyltyrosyl-valyl-alanyl-aspartic acid fluoromethyl ketone inhibits the reaction [[Air Pollutants results in increased abundance of Particulate Matter] which results in increased expression of IL18 protein] (PMID 34029838)
- [Dietary Fats co-treated with Particulate Matter] results in increased expression of IL18 protein (PMID 29571893)
- N-(1,2,3,5,6,7-hexahydro-S-indacen-4-ylcarbamoyl)-4-(2-hydroxy-2-propanyl)-2-furansulfonamide inhibits the reaction [Particulate Matter results in increased expression of and results in increased cleavage of IL18 protein] (PMID 32996690)
- Particulate Matter promotes the reaction [Ovalbumin results in increased expression of IL18 protein] (PMID 31836503)
- Particulate Matter results in increased expression of and results in increased cleavage of IL18 protein (PMID 32996690)
- peoniflorin inhibits the reaction [Particulate Matter results in increased expression of IL18 protein] (PMID 38705442)
- Sirolimus inhibits the reaction [Particulate Matter results in increased expression of IL18 protein] (PMID 38237716)
- TLR2 protein affects the reaction [Particulate Matter promotes the reaction [Ovalbumin results in increased expression of IL18 protein]] (PMID 31836503)
- undecan-2-one inhibits the reaction [Particulate Matter results in increased expression of IL18 protein] (PMID 35285579)
- [Air Pollutants results in increased abundance of Particulate Matter] which results in increased expression of IL18RAP mRNA (PMID 34356074)
- [Air Pollutants results in increased abundance of Particulate Matter] which results in increased expression of IL19 mRNA (PMID 20932730)
- Polyphenols inhibits the reaction [[Air Pollutants results in increased abundance of Particulate Matter] which results in increased expression of IL19 mRNA] (PMID 20932730)
- [Air Pollutants results in increased abundance of Particulate Matter] which results in increased expression of IL1A mRNA (PMID 30391838, 34150234)
- [[Air Pollutants results in increased abundance of Particulate Matter] which results in increased susceptibility to Lipopolysaccharides] which results in increased secretion of IL1A protein (PMID 37062408)
- Acetylcysteine inhibits the reaction [Particulate Matter results in increased secretion of IL1B protein] (PMID 28814068)
- [[Air Pollutants results in increased abundance of Particulate Matter] results in increased susceptibility to [Dietary Fats co-treated with Lipopolysaccharides co-treated with Adenosine Triphosphate]] which results in increased secretion of IL1B protein (PMID 37062408)
- [[Air Pollutants results in increased abundance of Particulate Matter] results in increased susceptibility to [Dietary Fats co-treated with Lipopolysaccharides]] which results in increased secretion of IL1B protein (PMID 37062408)
- [[Air Pollutants results in increased abundance of Particulate Matter] results in increased susceptibility to [Lipopolysaccharides co-treated with Adenosine Triphosphate]] which results in increased secretion of IL1B protein (PMID 37062408)
- [[Air Pollutants results in increased abundance of Particulate Matter] which co-treated with Ovalbumin] results in increased expression of IL1B mRNA (PMID 32846909)
- [Air Pollutants results in increased abundance of Particulate Matter] which results in increased expression of IL1B mRNA (PMID 20932730, 32004873, 32579111)
- [Air Pollutants results in increased abundance of Particulate Matter] which results in increased expression of IL1B protein (PMID 32569800, 34029838, 35795853)
- [[Air Pollutants results in increased abundance of Particulate Matter] which results in increased susceptibility to Dietary Fats] which results in increased expression of IL1B mRNA (PMID 37062408)
- [[Air Pollutants results in increased abundance of Particulate Matter] which results in increased susceptibility to Dietary Fats] which results in increased secretion of IL1B protein (PMID 37062408)
- [[Air Pollutants results in increased abundance of Particulate Matter] which results in increased susceptibility to Lipopolysaccharides] which results in increased secretion of IL1B protein (PMID 37062408)
- alpha-naphthoflavone inhibits the reaction [Particulate Matter results in increased expression of IL1B mRNA] (PMID 27393915)
- andrographolide inhibits the reaction [[Tobacco Smoke Pollution results in increased abundance of Particulate Matter] which results in increased secretion of IL1B protein] (PMID 37987454)
- [asarum oil results in increased abundance of Oils, Volatile] inhibits the reaction [[Ovalbumin co-treated with Particulate Matter] results in increased expression of IL1B mRNA] (PMID 35335934)
- astaxanthine inhibits the reaction [[Vehicle Emissions results in increased abundance of Particulate Matter] which results in increased expression of IL1B mRNA] (PMID 33008094)
- BAY 11-7085 inhibits the reaction [Particulate Matter results in increased expression of IL1B mRNA] (PMID 27393915)
- benzyloxycarbonyltyrosyl-valyl-alanyl-aspartic acid fluoromethyl ketone inhibits the reaction [[Air Pollutants results in increased abundance of Particulate Matter] which results in increased expression of IL1B mRNA] (PMID 34029838)
- Berberine inhibits the reaction [Particulate Matter results in increased expression of IL1B protein] (PMID 37839514)
- Cytochalasin D inhibits the reaction [[Air Pollutants results in increased abundance of Particulate Matter] which results in increased expression of IL1B mRNA] (PMID 37062408)
- Dexamethasone inhibits the reaction [[Ovalbumin co-treated with Particulate Matter] results in increased expression of IL1B mRNA] (PMID 35335934)
- Dexamethasone inhibits the reaction [[Vehicle Emissions results in increased abundance of Particulate Matter] which results in increased expression of IL1B protein] (PMID 39067743)
- [Dietary Fats co-treated with Particulate Matter] results in increased expression of IL1B protein (PMID 29571893)
- Dietary Fats promotes the reaction [Particulate Matter results in increased expression of IL1B protein] (PMID 29571893)
- diphenyleneiodonium inhibits the reaction [Glucose promotes the reaction [Particulate Matter results in increased expression of and results in increased cleavage of IL1B protein]] (PMID 37919797)
- diphenyleneiodonium inhibits the reaction [Particulate Matter results in increased expression of and results in increased cleavage of IL1B protein] (PMID 37919797)
- Glucose promotes the reaction [Particulate Matter results in increased expression of and results in increased cleavage of IL1B protein] (PMID 37919797)
- Glucose promotes the reaction [Particulate Matter results in increased expression of IL1B mRNA] (PMID 37919797)
- [lipopolysaccharide, E coli O55-B5 co-treated with Particulate Matter] results in increased expression of IL1B mRNA (PMID 15522845)
- [Lipopolysaccharides affects the susceptibility to [Air Pollutants results in increased abundance of Particulate Matter]] which results in increased expression of IL1B protein (PMID 37062408)
- lupeol inhibits the reaction [[Vehicle Emissions results in increased abundance of Particulate Matter] which results in increased expression of IL1B protein] (PMID 39067743)
- MTOR protein affects the reaction [[Vehicle Emissions results in increased abundance of Particulate Matter] which results in increased expression of IL1B protein] (PMID 39067743)
- MYD88 gene mutant form inhibits the reaction [Particulate Matter results in increased expression of IL1B mRNA] (PMID 27393915)
- N-(1,2,3,5,6,7-hexahydro-S-indacen-4-ylcarbamoyl)-4-(2-hydroxy-2-propanyl)-2-furansulfonamide inhibits the reaction [Particulate Matter results in increased expression of and results in increased cleavage of IL1B protein] (PMID 32996690)
- N-(1,2,3,5,6,7-hexahydro-S-indacen-4-ylcarbamoyl)-4-(2-hydroxy-2-propanyl)-2-furansulfonamide inhibits the reaction [Particulate Matter results in increased expression of IL1B mRNA] (PMID 32996690)
- N-(1,2,3,5,6,7-hexahydro-S-indacen-4-ylcarbamoyl)-4-(2-hydroxy-2-propanyl)-2-furansulfonamide inhibits the reaction [Particulate Matter results in increased expression of IL1B protein] (PMID 32996690)
- necrostatin-1 inhibits the reaction [Particulate Matter results in increased expression of IL1B mRNA] (PMID 35247514)
- NFE2L2 protein affects the reaction [[Air Pollutants results in increased abundance of Particulate Matter] which results in increased expression of IL1B mRNA] (PMID 32579111)
- NFE2L2 protein affects the reaction [[Lipopolysaccharides affects the susceptibility to [Air Pollutants results in increased abundance of Particulate Matter]] which results in increased expression of IL1B protein] (PMID 37062408)
- NLRP3 protein affects the reaction [[[Air Pollutants results in increased abundance of Particulate Matter] results in increased susceptibility to [Dietary Fats co-treated with Lipopolysaccharides]] which results in increased secretion of IL1B protein] (PMID 37062408)
- NLRP3 protein affects the reaction [[[Air Pollutants results in increased abundance of Particulate Matter] which results in increased susceptibility to Dietary Fats] which results in increased secretion of IL1B protein] (PMID 37062408)
- NSC 23766 inhibits the reaction [Particulate Matter results in increased expression of IL1B mRNA] (PMID 31018152)
- NSC 23766 inhibits the reaction [Particulate Matter results in increased secretion of IL1B protein] (PMID 31018152)
- [Ovalbumin co-treated with Particulate Matter] results in increased expression of IL1B mRNA (PMID 35335934)
- Particulate Matter analog promotes the reaction [lipopolysaccharide, E coli O55-B5 results in increased expression of IL1B mRNA] (PMID 12832678)
- Particulate Matter analog promotes the reaction [lipopolysaccharide, E coli O55-B5 results in increased expression of IL1B protein] (PMID 12832678)
- [[Particulate Matter co-treated with Water] results in increased abundance of Metals] which results in increased expression of IL1B mRNA (PMID 29335169)
- Particulate Matter promotes the reaction [lipopolysaccharide, E coli O55-B5 results in increased expression of IL1B protein] (PMID 11991888)
- Particulate Matter promotes the reaction [Ovalbumin results in increased expression of IL1B protein] (PMID 32725971)
- Particulate Matter promotes the reaction [[Palmitates co-treated with Lipopolysaccharides] results in increased expression of IL1B protein] (PMID 29864471)
- Particulate Matter promotes the reaction [Palmitates results in increased expression of IL1B mRNA] (PMID 29864471)
- Particulate Matter promotes the reaction [Palmitates results in increased expression of IL1B protein] (PMID 29864471)
- [Particulate Matter results in increased abundance of Cobalt] which results in increased secretion of IL1B protein (PMID 32007923)
- [Particulate Matter results in increased abundance of Iron] which results in increased secretion of IL1B protein (PMID 32007923)
- [Particulate Matter results in increased abundance of Polycyclic Aromatic Hydrocarbons] which results in increased secretion of IL1B protein (PMID 32007923)
- Particulate Matter results in increased expression of and results in increased cleavage of IL1B mRNA (PMID 32996690)
- Particulate Matter results in increased expression of and results in increased cleavage of IL1B protein (PMID 31313453, 37919797)
- peoniflorin inhibits the reaction [Particulate Matter results in increased expression of IL1B protein] (PMID 38705442)
- Polymyxin B inhibits the reaction [Particulate Matter results in increased expression of IL1B mRNA] (PMID 27393915)
- Polyphenols inhibits the reaction [[Air Pollutants results in increased abundance of Particulate Matter] which results in increased expression of IL1B mRNA] (PMID 20932730)
- Rosiglitazone inhibits the reaction [Particulate Matter results in increased expression of IL1B protein] (PMID 35670047)
- Rosmarinic Acid inhibits the reaction [Particulate Matter results in increased expression of IL1B protein] (PMID 12684091)
- [Rotenone co-treated with Particulate Matter] results in increased expression of IL1B mRNA (PMID 33823232)
- salvianolic acid B inhibits the reaction [[Air Pollutants results in increased abundance of Particulate Matter] which results in increased expression of IL1B mRNA] (PMID 35795853)
- salvianolic acid B inhibits the reaction [[Air Pollutants results in increased abundance of Particulate Matter] which results in increased expression of IL1B protein] (PMID 35795853)
- Sirolimus inhibits the reaction [Particulate Matter results in increased expression of IL1B protein] (PMID 38237716)
- Sirolimus inhibits the reaction [[Rotenone co-treated with Particulate Matter] results in increased expression of IL1B mRNA] (PMID 33823232)
- ST2825 inhibits the reaction [[Air Pollutants results in increased abundance of Particulate Matter] which results in increased expression of IL1B mRNA] (PMID 35795853)
- ST2825 inhibits the reaction [[Air Pollutants results in increased abundance of Particulate Matter] which results in increased expression of IL1B protein] (PMID 35795853)
- TLR2 gene mutant form inhibits the reaction [Particulate Matter results in increased expression of IL1B mRNA] (PMID 27393915)
- TLR3 protein affects the reaction [[Air Pollutants results in increased abundance of Particulate Matter] which results in increased expression of IL1B mRNA] (PMID 35247710)
- TLR4 gene mutant form inhibits the reaction [Particulate Matter results in increased expression of IL1B mRNA] (PMID 27393915)
- TLR4 protein affects the reaction [[Lipopolysaccharides affects the susceptibility to [Air Pollutants results in increased abundance of Particulate Matter]] which results in increased expression of IL1B protein] (PMID 37062408)
- TLR4 protein affects the reaction [Particulate Matter results in increased expression of IL1B protein] (PMID 16254717)
- TLR4 protein affects the reaction [[Vehicle Emissions results in increased abundance of Particulate Matter] which results in increased expression of IL1B protein] (PMID 39067743)
- [Tobacco Smoke Pollution results in increased abundance of Particulate Matter] which results in increased secretion of IL1B protein (PMID 37987454)
- [TREM2 protein affects the susceptibility to [Vehicle Emissions results in increased abundance of Particulate Matter]] which affects the expression of IL1B mRNA (PMID 33222683)
- tyrosyl-valyl-alanyl-aspartic acid fluoromethyl ketone analog inhibits the reaction [Particulate Matter results in increased secretion of IL1B protein] (PMID 28814068)
- U 0126 inhibits the reaction [Particulate Matter results in increased expression of IL1B mRNA] (PMID 27393915)
- undecan-2-one inhibits the reaction [Particulate Matter results in increased expression of IL1B protein] (PMID 35285579)
- [Vehicle Emissions results in increased abundance of Particulate Matter] which results in increased expression of IL1B mRNA (PMID 25389146, 33008094, 33525689)
